L-2-amino-4-chloropent-4-enoate dehydrochlorinase
Rhea reaction RHEA:11620

Enzyme classification: EC 4.5.1.4, L-2-amino-4-chloropent-4-enoate dehydrochlorinase
Equation: L-2-amino-4-chloropent-4-enoate + H2O = 2-oxopent-4-enoate + chloride + NH4(+) + H(+)
Left side:
- L-2-amino-4-chloropent-4-enoate [L-2-amino-4-chloropent-4-enoic acid zwitterion]: CHEBI:57555; formula C5H8ClNO2, charge 0; SMILES C=C(Cl)C[C@H]([NH3+])C(=O)[O-]
- H2O [water]: CHEBI:15377; formula H2O, charge 0; SMILES O
Right side:
- 2-oxopent-4-enoate: CHEBI:11641; formula C5H5O3, charge -1; SMILES C=CCC(=O)C(=O)[O-]
- chloride: CHEBI:17996; formula Cl, charge -1; SMILES [Cl-]
- NH4(+) [ammonium]: CHEBI:28938; formula H4N, charge 1; SMILES [NH4+]
- H(+) [hydron]: CHEBI:15378; formula H, charge 1; SMILES [H+]
Reaction SMILES (left to right): C=C(Cl)C[C@H]([NH3+])C(=O)[O-].[H]O[H]>>C=CCC(=O)C(=O)[O-].[Cl-].[H][N+]([H])([H])[H].[H+]
Status: approved, chemically balanced.
Gene Ontology function: GO:0047460 L-2-amino-4-chloropent-4-enoate dehydrochlorinase activity
Cross-references: MetaCyc 4.5.1.4-RXN; KEGG R02605
Comment: Published in: Moriguchi, M., Hoshino, S. and Hatanaka, S.-I. Dehalogenation and deamination of L-2-amino-4-chloro-4-pentenoic acid by Proteus mirabilis. Agric. Biol. Chem. 51 (1987) 3295.
